Organism: Homo sapiens
Source: miRTarBase
Content: experimentally tested microRNA to target interactions; genes are those of the organism named

Repressed targets with strong evidence (3):
- TGM2 (transglutaminase 2): Immunohistochemistry, Luciferase reporter assay, Microarray, qRT-PCR, Western blot (site CUACAUUCCCUCUCCUGCCCAGA, GGACCCGUAUCCUUCCUUGGUCC); PMID 22294552
- LEF1-AS1 (LEF1 antisense RNA 1): Immunoprecipitaion (IP), Luciferase reporter assay, qRT-PCR (site AGAUCUACAUCCAAUGCCCAGA); PMID 32099465
- TP53 (tumor protein p53): Luciferase reporter assay, qRT-PCR, Western blot (site GGGUCUCGCUUUGUUGCCCAGG, GGGUCUCACAGUGUUGCCCAGG); PMID 20417621

Weak evidence from CLASH, PMID 23622248 (1):
- COIL (coilin)

Weak evidence from HITS-CLIP, PMID 19536157 (18):
COA4, CRCP, FSTL3, GRM1, OLR1, PHF7, PSMF1, RNF125, SH3D19, SHE, SNRPD3, STUM, TERF1, TMEM132E-DT, TMPRSS11BNL, TTC39C, ZNF154, ZNF549

Weak evidence from HITS-CLIP, PMID 21572407 (1):
- KHDC4 (KH domain containing 4, pre-mRNA splicing factor)

Weak evidence from HITS-CLIP, PMID 23313552 (27):
- AAR2 (AAR2 splicing factor)
- CENPL (centromere protein L)
- CFAP97D1 (CFAP97 domain containing 1)
- DCTN6 (dynactin subunit 6)
- DDX19B (DEAD-box helicase 19B)
- DOCK7 (dedicator of cytokinesis 7)
- FAHD1 (FAH domain containing oxaloacetate decarboxylase 1)
- GLG1 (golgi glycoprotein 1)
- HMX3 (H6 family homeobox 3)
- IRAK1BP1 (interleukin 1 receptor associated kinase 1 binding protein 1)
- IRGQ (immunity related GTPase Q)
- ITPRIPL2 (ITPRIP like 2)
- MCTS1 (MCTS1 re-initiation and release factor)
- MRPS21 (mitochondrial ribosomal protein S21)
- NAA30 (N-alpha-acetyltransferase 30, NatC catalytic subunit)
- OR7D2 (olfactory receptor family 7 subfamily D member 2)
- OSCAR (osteoclast associated Ig-like receptor)
- PARD6B (par-6 family cell polarity regulator beta)
- PLAC8 (placenta associated 8)
- PLXNA3 (plexin A3)
- PPIL4 (peptidylprolyl isomerase like 4)
- RTL8C (retrotransposon Gag like 8C)
- SIX4 (SIX homeobox 4)
- STK4 (serine/threonine kinase 4)
- TVP23C (trans-golgi network vesicle protein 23 homolog C)
- UBXN2A (UBX domain protein 2A)
- ZNF383 (zinc finger protein 383)

Weak evidence from HITS-CLIP, PMID 23706177 (6):
- KCNE4 (potassium voltage-gated channel subfamily E regulatory subunit 4)
- DNAJC28 (DnaJ heat shock protein family (Hsp40) member C28)
- SUSD5 (sushi domain containing 5)
- ZNF292 (zinc finger protein 292)
- MIGA1 (mitoguardin 1)
- RPL12 (ribosomal protein L12)

Weak evidence from HITS-CLIP, PMID 23824327 (59):
- AAK1 (AP2 associated kinase 1)
- ABCF3 (ATP binding cassette subfamily F member 3)
- BBS5 (Bardet-Biedl syndrome 5)
- CHAF1B (chromatin assembly factor 1 subunit B)
- ELOVL6 (ELOVL fatty acid elongase 6)
- ENTPD1 (ectonucleoside triphosphate diphosphohydrolase 1)
- FBXL20 (F-box and leucine rich repeat protein 20)
- FRMD8 (FERM domain containing 8)
- FUS (FUS DNA/RNA binding protein)
- GJD3 (gap junction protein delta 3)
- GK5 (glycerol kinase 5)
- GOSR1 (golgi SNAP receptor complex member 1)
- GOSR2 (golgi SNAP receptor complex member 2)
- GPR75 (G protein-coupled receptor 75)
- HACE1 (HECT domain and ankyrin repeat containing E3 ubiquitin protein ligase 1)
- HAUS3 (HAUS augmin like complex subunit 3)
- HEBP2 (heme binding protein 2)
- IGF2R (insulin like growth factor 2 receptor)
- IMP4 (IMP U3 small nucleolar ribonucleoprotein 4)
- KLHDC8A (kelch domain containing 8A)
- KLK2 (kallikrein related peptidase 2)
- LLGL1 (LLGL scribble cell polarity complex component 1)
- MAGI3 (membrane associated guanylate kinase, WW and PDZ domain containing 3)
- MCCC2 (methylcrotonyl-CoA carboxylase subunit 2)
- MED17 (mediator complex subunit 17)
- MED28 (mediator complex subunit 28)
- MEI1 (meiotic double-stranded break formation protein 1)
- METTL27 (methyltransferase like 27)
- MYBPC1 (myosin binding protein C1)
- MYPN (myopalladin)
- OTUD7B (OTU deubiquitinase 7B)
- PAK4 (p21 (RAC1) activated kinase 4)
- PCCB (propionyl-CoA carboxylase subunit beta)
- POFUT2 (protein O-fucosyltransferase 2)
- POPDC2 (popeye domain cAMP effector 2)
- PRECSIT (p53 regulated carcinoma associated Stat3 activating long intergenic non-protein coding transcript)
- PRSS21 (serine protease 21)
- RIPOR2 (RHO family interacting cell polarization regulator 2)
- RNF135 (ring finger protein 135)
- S1PR2 (sphingosine-1-phosphate receptor 2)
- SBNO1 (strawberry notch homolog 1)
- SELPLG (selectin P ligand)
- SFT2D2 (SFT2 domain containing 2)
- SLC11A2 (solute carrier family 11 member 2)
- SLC25A16 (solute carrier family 25 member 16)
- SLC35E2A (solute carrier family 35 member E2A (pseudogene))
- SORD (sorbitol dehydrogenase)
- STRN3 (striatin 3)
- SUGT1 (SGT1 assembly cochaperone of MIS12 kinetochore complex)
- TBC1D15 (TBC1 domain family member 15)
- TBCCD1 (TBCC domain containing 1)
- TRIM16L (tripartite motif containing 16 like (pseudogene))
- UFM1 (ubiquitin fold modifier 1)
- VEGFC (vascular endothelial growth factor C)
- WASF3 (WASP family member 3)
- ZMYM6 (zinc finger MYM-type containing 6)
- ZNF284 (zinc finger protein 284)
- ZNF445 (zinc finger protein 445)
- ZNF554 (zinc finger protein 554)

Weak evidence from HITS-CLIP, PMID 24906430 (1):
- GMPR (guanosine monophosphate reductase)

Weak evidence from HITS-CLIP, PMID 27418678 (4):
- COX6B1 (cytochrome c oxidase subunit 6B1)
- HSBP1 (heat shock factor binding protein 1)
- KLHL11 (kelch like family member 11)
- OTULIN (OTU deubiquitinase with linear linkage specificity)

Weak evidence from HITS-CLIP, PMID 28735896 (5):
BCAS3, UQCRFS1, OCLN, PATZ1, FURIN

Weak evidence from PAR-CLIP, PMID 20371350 (2):
ACVR2A, YTHDF1

Weak evidence from PAR-CLIP, PMID 21572407 (35):
GAPVD1, GON7, ATP8B3, TOR1AIP1, MRPS10, ZNF460, SSH3, PDE12, LIMD1, EIF3H, F2RL2, CXCL10, SACK1F, VWA7, AKR7A2, SMU1, ZNF331, XRCC2, WDR13, EMC1, PON1, PIK3R1, PARP2, SLC24A4, ZNF417,
CNBP, SSH2, FUT1, RPS15A, PEX2, DNAH10OS, ZBTB44, PPP1R1A, NPY4R, ZC3HAV1

Weak evidence from PAR-CLIP, PMID 22012620 (5):
DPY19L3 TMEM86A RUNX1 WNT10A TPR

Weak evidence from PAR-CLIP, PMID 22291592 (6):
- DCTN5 (dynactin subunit 5)
- SYNGR1 (synaptogyrin 1)
- GRK6 (G protein-coupled receptor kinase 6)
- BCL11B (BCL11 transcription factor B)
- PARVB (parvin beta)
- TLN2 (talin 2)

Weak evidence from PAR-CLIP, PMID 23446348 (7):
TOMM5, UBB, F8A3, MLH1, UGDH, F8A2, C1orf35

Weak evidence from PAR-CLIP, PMID 23592263 (10):
ARMH3 IKZF3 KIAA1614 MRI1 NUFIP2 PLXND1 PSMD3 SRSF3 STMP1 ZBTB34

Weak evidence from PAR-CLIP, PMID 26701625 (23):
DAZAP1, CELF1, ATG12, NTSR1, PCNP, LASP1, CAPN5, MAFK, FAM53C, MID1IP1, RALY, CLDN4, DLG5, TRAF7, MTHFD1, PSMG4, NF2, FIGNL1, AHCYL2, SLC7A5, TIRAP, PKM, WBP11

Weak evidence from PAR-CLIP, PMID 27292025 (47):
CAD, MCRIP2, TRPV1, CARD6, LIPA, MTX3, RHNO1, EXOSC2, BROX, TNPO1, ZNF699, CAPZB, RPL23, DFFB, DDX52, CD300LD, HACD2, HERPUD1, EVC, FAM117B, MARCHF6, CYP4F3, VHLL, SMTNL2, ARSL,
DSEL, TATDN3, RETREG3, ZNF451, VHL, TRAPPC2B, KLF10, FBXO47, RPL7L1, PAPLN, RHPN2, WT1, PRXL2C, RPL14, ADGRL1, TMEM169, FOXJ3, PRND, LPIN3, CCDC8, ZNF844, LAMC3

microRNA: hsa-miR-1285-3p
